SynGO synapse annotation of Ube3a
GO-CAM causal activity model. Organism: Mus musculus.
Rationale: Figure 4: Ube3A ubiquitinates small conductance potassium channels (SK) regulating its cell surface expression. Figure 5: Reversal of LTP impairment in Ube3A null (AS) mice by apamin, an SK2 channel blocker shows that Ube3A depletion leads to higher membrane expression of SK2 leading to LTP impairments. Figure 6: TBS failed to induce LTP in hippocampal slices from AS mice. 19/6/2018 Pim - I find no data in the paper that places the SK2 endocytosis in the pre or postsynaptic compartment. The annotation of pre/postsynaptic endocytosis of the ion channel will not be made (and new terms implemented). Instead the annotation to 'modulation of chemical synaptic transmission (GO:0050804)' will be made to capture the effects on LTP.. Experimental description: M&M: Hippocampal neurons were prepared from embryonic day 18 (E18) mouse embryos, bred with UBE3Am/p+ female and male mice, as described previously (Qin et al., 2009).

Annotated activities:
1. activity of Ube3a [field potential recording, knockout: PMID 26166566]
   part of: modulation of chemical synaptic transmission (occurs in glutamatergic synapse (part of hippocampal formation)) [PMID 26166566]

Gene products: Ube3a